GPR44, prostaglandin D2 receptor 2 (Macaca mulatta)
===================================================

Lipid-related gene in the LIPID MAPS Proteome Database (LMP014181). Gene ID 695853. UniProt F7HTK9.

Alternate names: prostaglandin D2 receptor 2; G protein-coupled receptor 44;
Map Location: chromosome:14
Similarity: Belongs to the G-protein coupled receptor 1 family.
GO function: prostaglandin D receptor activity (IEA); prostaglandin F receptor activity (IEA); prostaglandin J receptor activity (IEA)
GO process: adenylate cyclase-inhibiting G-protein coupled receptor signaling pathway (IEA); calcium-mediated signaling (IEA); chemotaxis (IEA); positive regulation of G-protein coupled receptor protein signaling pathway (IEA)
GO component: integral component of membrane (IEA)
Domains: G protein-coupled receptor, rhodopsin-like; GPCR, rhodopsin-like, 7TM